Organism: Homo sapiens
Source: scConnect, family

Members (6):
ALOX12, ALOX12B, ALOX15, ALOX15B, ALOX5, ALOXE3

Category: Lipoxygenases